Ortholog: SARS coronavirus helicase
KEGG ortholog K25022
Symbol: nsp13
EC: 5.6.2.5

## Pathways
  Viral genome structure (map03230)
  Viral replication (map03240)
  Virion - Coronavirus (map03262)
  Coronavirus disease - COVID-19 (map05171)

## Networks
  SARS coronavirus 2 (SARS-CoV-2) (nt06171)
  TLR signaling (nt06517)
  RLR signaling (nt06519)
  SARS-CoV-2 nsp13 to RIG-I-IRF7/3 signaling pathway (N01310)
  SARS-CoV-2 nsp1/6/13, ORF3a/6/7b and M to IFN signaling pathway (N01321)
  SARS-CoV-2 nsp6/13 and ORF7a/7b to IFN signaling pathway (N01322)

## Functional classification
  KEGG Orthology (KO) > Brite Hierarchies > Viral protein families > Viral proteins
  Enzymes > 5. Isomerases > 5.6  Isomerases altering macromolecular conformation > 5.6.2  Enzymes altering nucleic acid conformation > 5.6.2.5  RNA 5'-3' helicase
  Viral proteins > +ssRNA viruses > Coronavirus

## Cross-references
  GO: 0032574

## References
  Yoshimoto FK. The Proteins of Severe Acute Respiratory Syndrome Coronavirus-2 (SARS CoV-2 or n-COV19), the Cause of COVID-19. Protein J 39:198-216 (2020) doi:10.1007/s10930-020-09901-4
